RBSN (Homo sapiens): relations recorded in Comparative Toxicogenomics Database
Gene-to-gene relations here were derived automatically, often by joining two papers through a shared chemical. They need not mean that one gene acts on the other.

RBSN is affected by 3-methylcholanthrene [PMID 20348232]; FR900359 [PMID 37730182]; Resveratrol [PMID 23557933]; benzo[a]pyrene [PMID 27901495]; caffeine [PMID 35688186]; cisplatin [PMID 27594783]; cobalt dichloride [PMID 19320972]; coumarin [PMID 35688186]; cyclosporin A [PMID 20106945]; valproic acid [PMID 29154799].
RBSN is in a complex with AHR.